EXO1 (SGD:S000005559)
Organism: Saccharomyces cerevisiae S288C
Type: Gene Ontology causal activity model

Annotated activities:
- EXO1 has 5'-3' exonuclease activity [direct assay: PMID 12531018]
- EXO1 has 5'-flap endonuclease activity [direct assay: PMID 12531018]
- EXO1 acts in telomere maintenance [genetic interaction: PMID 15126387]
- EXO1 acts in meiotic DNA double-strand break processing [genetic interaction: PMID 20150422]
- EXO1 acts in DNA double-strand break processing [mutant phenotype: PMID 17347674]
- EXO1 acts in mitotic G2/M transition checkpoint [genetic interaction: PMID 18805091]
- EXO1 acts in gene conversion at mating-type locus [mutant phenotype: PMID 18806779]
- EXO1 acts in maintenance of DNA repeat elements [mutant phenotype: PMID 41140146]
- EXO1 acts in telomeric 3' overhang formation [genetic interaction: PMID 20808892]
- EXO1 acts in mismatch repair [mutant phenotype: PMID 11438669]
Other statements:
- EXO1 (located in cytoplasm) [high throughput direct assay: PMID 22842922]
- EXO1 (located in nucleus) [high throughput direct assay: PMID 22842922]